Organism: Saccharolobus islandicus (strain M.16.27) (Sulfolobus islandicus)

Sub-pathway: 7,8-dihydroneopterin triphosphate from GTP
Step 1 of 1: GTP cyclohydrolase 1, gene folE (M1627_1857), UniProt C3MZ97, EC 3.5.4.16
  GTP + H2O = 7,8-dihydroneopterin 3'-triphosphate + formate + H(+) [RHEA:17473]
  Evidence for the pathway: by sequence model

Pathway: 7,8-dihydroneopterin triphosphate biosynthesis (cofactor biosynthesis) in Saccharolobus islandicus (strain M.16.27) (Sulfolobus islandicus).
